Curated chemical-gene interactions, Comparative Toxicogenomics Database
Organism: Danio rerio

The compound binds to protein:
- tp53 (PMID 24411723)

Compound: triethyl phosphate (MeSH C009549)
